CCK-58
Type: peptide

Targets:
- CCK1 receptor [Cckar] (agonist, full agonist; pIC50 9.2; mouse; PMID 12370550)
- CCK2 receptor [Cckbr] (agonist, full agonist; pIC50 9.5; mouse; PMID 12370550)